Equation: L-seryl-[tyrosine-3-monooxygenase] + ATP = O-phospho-L-seryl-[tyrosine-3-monooxygenase] + ADP + H(+)
Participants:
- L-seryl-[tyrosine-3-monooxygenase]: GENERIC:15779; reactive part L-serine residue (CHEBI:29999)
- ATP [ATP(4−)]: CHEBI:30616; formula C10H12N5O13P3, charge -4; SMILES Nc1ncnc2c1ncn2[C@@H]1O[C@H](COP(=O)([O-])OP(=O)([O-])OP(=O)([O-])[O-])[C@@H](O)[C@H]1O
- O-phospho-L-seryl-[tyrosine-3-monooxygenase]: GENERIC:15780; reactive part O-phospho-L-serine residue (CHEBI:83421)
- ADP [ADP(3−)]: CHEBI:456216; formula C10H12N5O10P2, charge -3; SMILES Nc1ncnc2c1ncn2[C@@H]1O[C@H](COP(=O)([O-])OP(=O)([O-])[O-])[C@@H](O)[C@H]1O
- H(+) [hydron]: CHEBI:15378; formula H, charge 1; SMILES [H+]
Reaction SMILES (left to right): *N[C@@H](CO)C(*)=O.NC1=NC=NC2=C1N=CN2[C@@H]1O[C@H](COP(=O)([O-])OP(=O)([O-])OP(=O)([O-])[O-])[C@@H](O)[C@H]1O>>*N[C@@H](COP(=O)([O-])[O-])C(*)=O.NC1=NC=NC2=C1N=CN2[C@@H]1O[C@H](COP(=O)([O-])OP(=O)([O-])[O-])[C@@H](O)[C@H]1O.[H+]
Status: approved, chemically balanced.
Specific form of: L-seryl-[protein] + ATP = O-phospho-L-seryl-[protein] + ADP + H(+) (RHEA:17989)

Literature: PMID:15569247, PMID:2872947, PMID:2883182

Enzyme classification: EC 2.7.11.6, [tyrosine 3-monooxygenase] kinase
Gene Ontology function: GO:0050369 [tyrosine 3-monooxygenase] kinase activity
Cross-references: MetaCyc 2.7.11.6-RXN; KEGG R04275
Rhea entry RHEA:17133.
